MNXR122274: di-homo-gamma-linolenate Delta5 desaturase

Reaction: an (8Z,11Z,14Z)-icosatrienoyl-containing glycerolipid (MNXM146020) + 2 a reduced b-type cytochrome (MNXM726611) + O2 (MNXM735438) = (5Z,8Z,11Z,14Z)-eicosatetraenoyl-containing glycerolipid (MNXM42488) + 2 an oxidized b-type cytochrome (MNXM726594) + 2 H2O (WATER)
Not balanced or not checked.
EC numbers: 1.14.19.30 (acyl-lipid (8-3)-desaturase)

The same reaction in each source database:
- MetaCyc RXN-8346 (di-homo-gamma-linolenate Delta5 desaturase): a [glycerolipid]-di-homo-gamma-linolenate + 2 a ferrocytochrome b5 + dioxygen + 2 H+ => a [glycerolipid]-arachidonate + 2 a ferricytochrome b5 + 2 H2O
